Methionine Metabolism in Escherichia coli BL21(DE3)
Subsystem of iECD_1391, a genome-scale metabolic model of Escherichia coli BL21(DE3). It holds 14 reactions and 13 genes.

1. S-adenosylhomocysteine nucleosidase (AHCYSNS), EC 3.2.2.9
   S-Adenosyl-L-homocysteine + H2O → Adenine + S-Ribosyl-L-homocysteine  (cytosol)
   Genes: pfs

2. S-ribosylhomocysteine cleavage enzyme (RHCCE), EC 4.4.1.21
   S-Ribosyl-L-homocysteine → 4,5-dihydroxy-2,3-pentanedione + L-Homocysteine  (cytosol)
   Genes: ygaG

3. 4,5-dihydroxy-2,3-pentanedione cyclization (spontaneous) (DHPTDCs2)
   4,5-dihydroxy-2,3-pentanedione → (2R,4S)-2-methyl-2,4-dihydroxydihydrofuran-3-one  (cytosol)
   Genes: none (spontaneous)

4. (2R,4S)-2-methyl-2,3,3,4-tetrahydroxytetrahydrofuran synthesis (spontaneous) (MTHTHFSs)
   H2O + (2R,4S)-2-methyl-2,4-dihydroxydihydrofuran-3-one → (2R,4S)-2-methyl-2,3,3,4-tetrahydroxytetrahydrofuran  (cytosol)
   Genes: none (spontaneous)

5. 4,5-dihydroxy-2,3-pentanedione cyclization (spontaneous) (DHPTDCs)
   4,5-dihydroxy-2,3-pentanedione → H2O + 4-hydroxy-5-methyl-3(2H)-furanone  (cytosol)
   Genes: none (spontaneous)

6. Methionine synthase (METS), EC 2.1.1.13
   5-Methyltetrahydrofolate + L-Homocysteine → H+ + L-Methionine + 5,6,7,8-Tetrahydrofolate  (cytosol)
   Genes: metH or metE

7. Methionine oxidation (spontaneous) (METOX1s)
   Hydrogen peroxide + L-Methionine → H2O + L-Methionine Sulfoxide  (cytosol)
   Genes: none (spontaneous)

8. L-methionine-S-oxide reductase (METSOXR1), EC 1.8.4.14, 1.8.4.13
   L-Methionine Sulfoxide + Reduced thioredoxin → H2O + L-Methionine + Oxidized thioredoxin  (cytosol)
   Genes: (msrA and trxC) or (msrA and trxA)

9. Methionine oxidation 2 (spontaneous) (METOX2s)
   Hydrogen peroxide + L-Methionine → H2O + L-methionine-R-sulfoxide  (cytosol)
   Genes: none (spontaneous)

10. L-methionine-R-sulfoxide reductase (METSOXR2), EC 1.8.4.14
   L-methionine-R-sulfoxide + Reduced thioredoxin → H2O + L-Methionine + Oxidized thioredoxin  (cytosol)
   Genes: (yeaA and trxC) or (yeaA and trxA)

11. Methionine adenosyltransferase (METAT), EC 2.5.1.6
   ATP + H2O + L-Methionine → S-Adenosyl-L-methionine + Phosphate + Diphosphate  (cytosol)
   Genes: metK

12. Homoserine O-succinyltransferase (HSST), EC 2.3.1.46
   L-Homoserine + Succinyl-CoA → CoA + O-Succinyl-L-homoserine  (cytosol)
   Genes: metA

13. O-succinylhomoserine lyase (L-cysteine) (SHSL1), EC 2.5.1.48
   L-Cysteine + O-Succinyl-L-homoserine → L-Cystathionine + H+ + Succinate  (cytosol)
   Genes: metB

14. Cystathionine b-lyase (CYSTL), EC 4.4.1.8
   L-Cystathionine + H2O → L-Homocysteine + Ammonium + Pyruvate  (cytosol)
   Genes: malY or metC